Organism: Escherichia coli (strain K12 / DH10B)

Member: 7-cyano-7-deazaguanine synthase, gene queC (ECDH10B_0400), UniProt B1XFN2, EC 6.3.4.20
  7-carboxy-7-carbaguanine + NH4(+) + 2 ATP => 7-cyano-7-carbaguanine + 2 AMP + 2 diphosphate + 2 H(+) [RHEA:27982]
  7-carboxy-7-carbaguanine + ATP + H(+) => 7-carboxyadenylyl-7-carbaguanine + diphosphate [RHEA:85175]
  7-carboxyadenylyl-7-carbaguanine + NH4(+) => 7-amido-7-carbaguanine + AMP + 2 H(+) [RHEA:85179]
  7-amido-7-carbaguanine + ATP => 7-iminomethyladenylyl-7-carbaguanine + diphosphate [RHEA:85183]
  7-iminomethyladenylyl-7-carbaguanine => 7-cyano-7-carbaguanine + AMP + H(+) [RHEA:85187]
  Cofactors: Zn(2+)
  Function: Catalyzes the ATP-dependent conversion of 7-carboxy-7-deazaguanine (CDG) to 7-cyano-7-deazaguanine (preQ(0)).
  Evidence for the pathway: by sequence model

Pathway: 7-cyano-7-deazaguanine biosynthesis (purine metabolism) in Escherichia coli (strain K12 / DH10B).
